Pick1/AMPA glutamate receptor clustering2
Organism: Rattus norvegicus
Type: Gene Ontology causal activity model

Activities in causal order:
1. identical protein binding, enabled by Pick1 [PMID 11466413]
   part of: protein homooligomerization [PMID 11466413]
   provides input for step 3 (Prkca protein-containing complex binding) [PMID 11466413]; step 2 (Gria2 protein-containing complex binding) [PMID 11466413]

2. protein-containing complex binding, enabled by Gria2 [PMID 11466413]
   provides input for step 4 (Prkca protein serine kinase activity) [PMID 11466413]

3. protein-containing complex binding, enabled by Prkca [PMID 16055064]
   input: Pick1 [PMID 11466413]
   small-molecule activator (+): phorbol ester
   is constitutively upstream of step 4 (Prkca protein serine kinase activity) [PMID 11466413]

4. protein serine kinase activity, enabled by Prkca [PMID 19908285]
   input: Gria2 [PMID 19908285]
   occurs in: neuron spine (part of Hippocampus) [PMID 11466413]

Gene products: Gria2, Pick1, Prkca